BioModels MODEL1204280029: Sarma2012 - Interaction topologies of MAPK cascade (M1_K2_PSEQ_short_duration_signal)

Publication: PMID 22748295

Sarma2012 - Interaction topologies of MAPK cascade (M1_K2_PSEQ_short_duration_signal)
The paper presents the various interaction topologies between the kinases and phosphatases of MAPK cascade. They are represented as M1, M2, M3 and M4. The kinases of the cascades are MKKK, MKK and MK, and Phos1, Phos2 and Phos3 are phosphatases of the system. All three kinases in a M1 type network have specific phosphatases Phos1, Phos2 and Phos3 for the dephosphorylation process. In a M2 type system, kinases MKKK and MKK are dephosphorylated by Phos1 and MK is dephosphorylated by Phos2. The architecture of system like M3 is such that MKKK gets dephosphorylated by Phos1, whereas Phos2 dephosphorylates both MKK and MK. Finally, the MAPK cascade exhibiting more complex design of interaction such as M4 is such that MKKK and MKK are dephosphorylated by Phos1 whereas MKK and MK are dephosphorylated by Phos2. In addition, as it is plausible that the kinases can sequester their respective phosphatases by binding to them, this is considered in the design of the systems (PSEQ-sequestrated system; USEQ-Unsequestrated system). The robustness of different interaction designs of the systems is checked, considering both MichaelisMenten type kinetics (K1) and elementary mass action kinetics (K2). In the living systems, the MAPK cascade transmit both short and long duration signals where short duration signals trigger proliferation and long duration signals trigger cell differentiation. These signal variants are considered to interpret the systems behaviour. It is also tested how the robustness and signal response behaviour of K2 models are affected when K2 assumes quasi steady state (QSS). The combinations of the above variants resulted in 40 models (MODEL1204280001-40). All these 40 models are available from BioModels Database .
Models that correspond to type M4 with mass-action kinetics K2, in four condition 1) USEQ [ MODEL1204280020 - M4_K2_USEQ], 2) PSEQ [ MODEL1204280024 - M4_K2_PSEQ], 3) QSS_USEQ [ MODEL1204280036 - M4_K2_QSS_USEQ] and 4) QSS_PSEQ [ MODEL1204280040 - M4_K2_QSS_PSEQ] are available from the curated branch. The remaining 36 models can be accessed from the non-curated branch.
This model [ MODEL1204280029 - M1_K2_PSEQ_short_duration_signal] correspond to type M1 with mass action kinetics K2, in short_duration_signal and PSEQ (sequestrated ) condition. This model can accessed from the non-curated branch of BioModels Database .
This model is described in the article:
Different designs of kinase-phosphatase interactions and phosphatase sequestration shapes the robustness and signal flow in the MAPK cascade.
Sarma U, Ghosh I.
BMC Syst Biol. 2012 Jul 2;6(1):82.
Abstract:
ABSTRACT:
BACKGROUND: The three layer mitogen activated protein kinase (MAPK) signaling cascade exhibits different designs of interactions between its kinases and phosphatases. While the sequential interactions between the three kinases of the cascade are tightly preserved, the phosphatases of the cascade, such as MKP3 and PP2A, exhibit relatively diverse interactions with their substrate kinases. Additionally, the kinases of the MAPK cascade can also sequester their phosphatases. Thus, each topologically distinct interaction design of kinases and phosphatases could exhibit unique signal processing characteristics, and the presence of phosphatase sequestration may lead to further fine tuning of the propagated signal. RESULTS:
We have built four models of the MAPK cascade, each model with identical kinase-kinase interactions but unique kinases-phosphatases interactions. Our simulations unravelled that MAPK cascade's robustness to external perturbations is a function of nature of interaction between its kinases and phosphatases. The cascade's output robustness was enhanced when phosphatases were sequestrated by their target kinases. We uncovered a novel implicit/hidden negative feedback loop from the phosphatase MKP3 to its upstream kinase Raf-1, in a cascade resembling the B cell MAPK cascade. Notably, strength of the feedback loop was reciprocal to the strength of phosphatases' sequestration and stronger sequestration abolished the feedback loop completely. An experimental method to verify the presence of the feedback loop is also proposed. We further showed, when the models were activated by transient signal, memory (total time taken by the cascade output to reach its unstimulated level after removal of signal) of a cascade was determined by the specific designs of interaction among its kinases and phosphatases. CONCLUSIONS:
Differences in interaction designs among the kinases and phosphatases can differentially shape the robustness and signal response behaviour of the MAPK cascade and phosphatase sequestration dramatically enhances the robustness to perturbations in each of the cascade. An implicit negative feedback loop was uncovered from our analysis and we found that strength of the negative feedback loop is reciprocally related to the strength of phosphatase sequestration. Duration of output phosphorylation in response to a transient signal was also found to be determined by the individual cascade's kinase-phosphatase interaction design.

Compartments: compartment (size 1)

Species
- MK: symbol species_1; initial 1200
- MKK-PP: symbol species_2; initial 0
- MK_MKK-PP: symbol species_3; initial 0
- MK-P: symbol species_4; initial 0
- MK-P_MKK-PP: symbol species_5; initial 0
- MK-PP: symbol species_6; initial 0
- MKK: symbol species_7; initial 1200
- MKKK-P: symbol species_8; initial 0
- MKK_MKKK-P: symbol species_9; initial 0
- MKK-P: symbol species_10; initial 0
- MKK-P_MKKK-P: symbol species_11; initial 0
- MKK-PP_P2: symbol species_12; initial 0
- P2: symbol species_13; initial 100
- MK-PP_P3: symbol species_14; initial 0
- P3: symbol species_15; initial 200
- MK-P_P3: symbol species_16; initial 0
- MK_P3: symbol species_17; initial 0
- MKK-P_P2: symbol species_18; initial 0
- MKK_P2: symbol species_19; initial 0
- MKKK: symbol species_20; initial 300
- MKKK_Sig: symbol species_21; initial 0
- Sig: symbol species_22; initial 10
- MKKK-P_P1: symbol species_23; initial 0
- P1: symbol species_24; initial 100
- MKKK_P1: symbol species_25; initial 0

Reactions
1. 15: MK + MKK-PP <=> MK_MKK-PP
   modifiers: MK, MKK-PP, MK_MKK-PP
   rate = compartment_1 * (k1 * species_1 * species_2 - k2 * species_3)
   with k1 = 0.02, k2 = 1
2. 16: MK_MKK-PP => MK-P + MKK-PP
   modifier: MK_MKK-PP
   rate = compartment_1 * k1 * species_3
   with k1 = 0.01
3. 17: MK-P + MKK-PP <=> MK-P_MKK-PP
   modifiers: MK-P, MKK-PP, MK-P_MKK-PP
   rate = compartment_1 * (k1 * species_4 * species_2 - k2 * species_5)
   with k1 = 0.032, k2 = 1
4. 18: MK-P_MKK-PP => MK-PP + MKK-PP
   modifier: MK-P_MKK-PP
   rate = compartment_1 * k1 * species_5
   with k1 = 15
5. 19: MK-PP + P3 <=> MK-PP_P3
   modifiers: MK-PP, P3, MK-PP_P3
   rate = compartment_1 * (k1 * species_6 * species_15 - k2 * species_14)
   with k1 = 0.045, k2 = 1
6. 20: MK-PP_P3 => MK-P + P3
   modifier: MK-PP_P3
   rate = compartment_1 * k1 * species_14
   with k1 = 0.092
7. 21: MK-P + P3 <=> MK-P_P3
   modifiers: MK-P, P3, MK-P_P3
   rate = compartment_1 * (k1 * species_4 * species_15 - k2 * species_16)
   with k1 = 0.01, k2 = 1
8. 22: MK-P_P3 => MK_P3
   modifier: MK-P_P3
   rate = compartment_1 * k1 * species_16
   with k1 = 0.5
9. 23: MK_P3 <=> MK + P3
   modifiers: MK_P3, MK, P3
   rate = compartment_1 * (k1 * species_17 - k2 * species_1 * species_15)
   with k1 = 0.086, k2 = 0.005
10. 6: MKK + MKKK-P <=> MKK_MKKK-P
   modifiers: MKK, MKKK-P, MKK_MKKK-P
   rate = compartment_1 * (k1 * species_7 * species_8 - k2 * species_9)
   with k1 = 0.02, k2 = 1
11. 7: MKK_MKKK-P => MKK-P + MKKK-P
   modifier: MKK_MKKK-P
   rate = compartment_1 * k1 * species_9
   with k1 = 0.01
12. 8: MKK-P + MKKK-P <=> MKK-P_MKKK-P
   modifiers: MKK-P, MKKK-P, MKK-P_MKKK-P
   rate = compartment_1 * (k1 * species_10 * species_8 - k2 * species_11)
   with k1 = 0.032, k2 = 1
13. 9: MKK-P_MKKK-P => MKK-PP + MKKK-P
   modifier: MKK-P_MKKK-P
   rate = compartment_1 * k1 * species_11
   with k1 = 15
14. 10: MKK-PP + P2 <=> MKK-PP_P2
   modifiers: MKK-PP, P2, MKK-PP_P2
   rate = compartment_1 * (k1 * species_2 * species_13 - k2 * species_12)
   with k1 = 0.045, k2 = 1
15. 11: MKK-PP_P2 => MKK-P + P2
   modifier: MKK-PP_P2
   rate = compartment_1 * k1 * species_12
   with k1 = 0.092
16. 12: MKK-P + P2 <=> MKK-P_P2
   modifiers: MKK-P, P2, MKK-P_P2
   rate = compartment_1 * (k1 * species_10 * species_13 - k2 * species_18)
   with k1 = 0.01, k2 = 1
17. 13: MKK-P_P2 => MKK_P2
   modifier: MKK-P_P2
   rate = compartment_1 * k1 * species_18
   with k1 = 0.5
18. 14: MKK_P2 <=> MKK + P2
   modifiers: MKK_P2, MKK, P2
   rate = compartment_1 * (k1 * species_19 - k2 * species_7 * species_13)
   with k1 = 0.086, k2 = 0.005
19. 1: MKKK + Sig <=> MKKK_Sig
   modifiers: MKKK, Sig, MKKK_Sig
   rate = compartment_1 * (k1 * species_20 * species_22 - k2 * species_21)
   with k1 = 0.02, k2 = 1
20. 2: MKKK_Sig => MKKK-P + Sig
   modifier: MKKK_Sig
   rate = compartment_1 * k1 * species_21
   with k1 = 1
21. 3: MKKK-P + P1 <=> MKKK-P_P1
   modifiers: MKKK-P, P1, MKKK-P_P1
   rate = compartment_1 * (k1 * species_8 * species_24 - k2 * species_23)
   with k1 = 0.02, k2 = 1
22. 4: MKKK-P_P1 => MKKK_P1
   modifier: MKKK-P_P1
   rate = compartment_1 * k1 * species_23
   with k1 = 0.5
23. 5: MKKK_P1 <=> MKKK + P1
   modifiers: MKKK_P1, MKKK, P1
   rate = compartment_1 * (k1 * species_25 - k2 * species_20 * species_24)
   with k1 = 0.086, k2 = 0.005

Parameters
parameter_1 (quantity_1) = 0

Events
- 1: when time >= 600, set species_22 = 0, species_21 = 0